EFCC1 (Homo sapiens): relations recorded in Comparative Toxicogenomics Database

EFCC1 is affected by 2,2',4,4',5,5'-hexachlorobiphenyl [PMID 23146750]; 2,2',4,4'-Tetrabromodiphenyl ether [PMID 23146750]; 3,3',4,4',5-pentachlorobiphenyl [PMID 23146750]; Resveratrol [PMID 23557933]; acrylamide [PMID 32763439]; amiodarone [PMID 19774075]; benzo[a]pyrene [PMID 27901495]; bis(2-ethylhexyl) phthalate [PMID 31163220]; bisphenol A [PMID 23146750, 25181051, 30816183, 31601247, 32528016, 33243503 and 3 more]; fulvestrant [PMID 31601247]; nickel atom [PMID 25583101]; paracetamol [PMID 22230336]; perfluorooctanoic acid [PMID 23146750]; sodium arsenite [PMID 29301061].